A drug

## Properties
Formula: 3PO4. 5Ca. OH
Exact mass: 501.6760
Mol weight: 502.31

## Efficacy
Prosthetic aid

Name of this drug: Durapatite (USAN)
KEGG drug D03922
Also called: Alveograf (TN)

## Cross-references
CAS: 1306-06-5
PubChem: 47205911
LigandBox: D03922
NIKKAJI: J578.997D
